L-valine biosynthesis in Lysinibacillus sphaericus (strain C3-41)

Class: Amino-acid biosynthesis

Sub-pathway: L-valine from pyruvate
Step 2 of 4: Ketol-acid reductoisomerase (NADP(+)), gene ilvC (Bsph_3387), UniProt B1HR99, EC 1.1.1.86
  (2R)-2,3-dihydroxy-3-methylbutanoate + NADP(+) = (2S)-2-acetolactate + NADPH + H(+) [RHEA:22068]
  (2R,3R)-2,3-dihydroxy-3-methylpentanoate + NADP(+) = (S)-2-ethyl-2-hydroxy-3-oxobutanoate + NADPH + H(+) [RHEA:13493]
  Cofactors: Mg(2+)
  Function: Involved in the biosynthesis of branched-chain amino acids (BCAA). Catalyzes an alkyl-migration followed by a ketol-acid reduction of (S)-2-acetolactate (S2AL) to yield (R)-2,3-dihydroxy-isovalerate. In the isomerase reaction, S2AL is rearranged via a Mg-dependent methyl migration to produce 3-hydroxy-3-methyl-2-ketobutyrate (HMKB). In the reductase reaction, this 2-ketoacid undergoes a metal-dependent reduction by NADPH to yield (R)-2,3-dihydroxy-isovalerate.
  Evidence for the pathway: by sequence model
